Pathway: peptidoglycan biosynthesis
Organism: Neisseria meningitidis

Class: Cell wall biogenesis

Member: Biosynthetic peptidoglycan transglycosylase, gene mtgA, UniProt P69345, EC 2.4.99.28
  [GlcNAc-(1->4)-Mur2Ac(oyl-L-Ala-gamma-D-Glu-L-Lys-D-Ala-D-Ala)](n)-di-trans,octa-cis-undecaprenyl diphosphate + beta-D-GlcNAc-(1->4)-Mur2Ac(oyl-L-Ala-gamma-D-Glu-L-Lys-D-Ala-D-Ala)-di-trans,octa-cis-undecaprenyl diphosphate = [GlcNAc-(1->4)-Mur2Ac(oyl-L-Ala-gamma-D-Glu-L-Lys-D-Ala-D-Ala)](n+1)-di-trans,octa-cis-undecaprenyl diphosphate + di-trans,octa-cis-undecaprenyl diphosphate + H(+) [RHEA:23708]
  Location: Cell inner membrane; Single-pass membrane protein
  Function: Peptidoglycan polymerase that catalyzes glycan chain elongation from lipid-linked precursors.
  Evidence for the pathway: by similarity
